MNXR192858: reaction in the MetaNetX namespace

Reaction: acetyl-CoA + 4 malonyl-CoA + 9 H(+) + 5 NADPH = 7-methylmellein + 3 CO2 + 5 NADP(+) + 5 CoA + 4 H2O
Mass and charge balanced.
EC numbers: 2.3.1.M91

The same reaction in each source database:
- MetaCyc RXN-21096: acetyl-CoA + 4 malonyl-CoA + 5 NADPH + 9 H+ => 7-methylmellein + 5 coenzyme A + 3 CO2 + 4 H2O + 5 NADP+
